Ortholog: acyl-CoA dehydrogenase
KEGG ortholog K28230
Symbol: scdM1, fadE31
EC: 1.3.99.-

[Reactions catalysed]
7-Carboxy-4-methyl-5-oxoheptanoyl-CoA + Acceptor <=> (2E)-7-Carboxy-4-methyl-5-oxohept-2-enoyl-CoA + Reduced acceptor (R13484)

[Pathways]
Steroid degradation (map00984)
Microbial metabolism in diverse environments (map01120)

[Genes in model organisms]
Mycobacterium tuberculosis H37Rv: fadE31

[Cross-references]
COG: COG1960

[References]
Horinouchi M et al. Gene encoding the hydrolase for the product of the meta-cleavage reaction in testosterone degradation by Comamonas testosteroni. Appl Environ Microbiol 69:2139-52 (2003) PMID:12676694
Horinouchi M and Hayashi T. Identification of "missing links" in C- and D-ring cleavage of steroids by  Comamonas testosteroni TA441. Appl Environ Microbiol 89:e0105023 (2023) doi:10.1128/aem.01050-23
Crowe AM et al. Catabolism of the Last Two Steroid Rings in Mycobacterium tuberculosis and Other  Bacteria. mBio 8:e00321-17 (2017) doi:10.1128/mBio.00321-17
